MNXR138819: reaction in the MetaNetX namespace

Reaction: Rtotalcoa c [side 1] = Rtotalcoa c [side 2]
Mass and charge balanced. Transport between compartments.
Compounds:
- Rtotalcoa c (MNXM4801; biggM:Rtotalcoa), C22H31N7O17P3S*, charge -4, SMILES [*]C(=O)SCCNC(=O)CCNC(=O)[C@H](O)C(C)(C)COP(=O)([O-])OP(=O)([O-])OC[C@H]1O[C@@H](N2C=NC3=C2N=CN=C3N)[C@H](O)[C@@H]1OP(=O)([O-])[O-]

The same reaction in each source database:
- BiGG Rtotalcoatx: Rtotalcoa c [peroxisome] = Rtotalcoa c [cytosol]
